Lgr4 (MGI:MGI:1891468)
GO-CAM causal activity model. Organism: Mus musculus.

Annotated activities:
- Lgr4 acts causally upstream of or within hair follicle development [genetic interaction: PMID 24680895]
- Lgr4 acts causally upstream of or within digestive tract development (results in development of gut) [mutant phenotype: PMID 24680895]
- Lgr4 acts causally upstream of or within epithelial cell proliferation [mutant phenotype: PMID 16406039]
- Lgr4 acts causally upstream of or within epithelial cell proliferation involved in renal tubule morphogenesis (occurs in metanephros) [genetic interaction: PMID 24680895]
- Lgr4 acts causally upstream of or within male genitalia development [mutant phenotype: PMID 16406039]
- Lgr4 acts causally upstream of or within intestinal stem cell homeostasis (acts on population of intestinal crypt stem cell) [mutant phenotype: PMID 24680895]
- Lgr4 acts causally upstream of or within tube morphogenesis [mutant phenotype: PMID 16406039]